MNXR198379: reaction in the MetaNetX namespace

Reaction: UDP + 1-O-[(E)-caffeoyl]-beta-D-glucose = UDP-alpha-D-glucose + (E)-caffeate
Mass and charge balanced.
Compounds:
- UDP (MNXM1102128; chebi:58223), C9H11N2O12P2, charge -3, SMILES O=C1C=CN([C@@H]2O[C@H](COP(=O)([O-])OP(=O)([O-])[O-])[C@@H](O)[C@H]2O)C(=O)N1
- 1-O-[(E)-caffeoyl]-beta-D-glucose (MNXM32738; chebi:614), C15H18O9, charge 0, SMILES O=C(/C=C/C1=CC(O)=C(O)C=C1)O[C@@H]1O[C@H](CO)[C@@H](O)[C@H](O)[C@H]1O
- UDP-alpha-D-glucose (MNXM1364019; chebi:58885), C15H22N2O17P2, charge -2, SMILES O=C1C=CN([C@@H]2O[C@H](COP(=O)([O-])OP(=O)([O-])O[C@H]3O[C@H](CO)[C@@H](O)[C@H](O)[C@H]3O)[C@@H](O)[C@H]2O)C(=O)N1
- (E)-caffeate (MNXM1370997; chebi:57770), C9H7O4, charge -1, SMILES O=C([O-])/C=C/C1=CC(O)=C(O)C=C1

The same reaction in each source database:
- Rhea 57464: (E)-caffeate + UDP-alpha-D-glucose = 1-O-[(E)-caffeoyl]-beta-D-glucose + UDP
